# conserved hypothetical protein (PA3799); also called yfgK

Organism: Pseudomonas aeruginosa PAO1
Location: Cytoplasmic Membrane
Specific function: GTP binding

## Gene Ontology
Function: GTP binding